Congenital hypotonia, epilepsy, developmental delay, and digital anomalies
KEGG disease H03011
Category: Congenital malformation

Congenital hypotonia, epilepsy, developmental delay, and digital anomalies (CHEDDA) is a neurodevelopmental disorder characterized by severe cognitive impairment, hypotonia, a distinctive facial gestalt, and variable congenital anomalies. It is caused by mutations in the ATN1 gene that disrupt a highly conserved 16-amino-acid HX repeat motif. ATN1 encodes atrophin-1, a member of an evolutionarily conserved class of transcriptional corepressors involved in nuclear signaling.

[Genes]
ATN1 (atrophin 1)

[Pathways]
Cadherin signaling (hsa04519)

[Networks]
Cadherin signaling (nt06549)

[Classification]
Human diseases in ICD-11 classification > 20 Developmental anomalies > LD90  Conditions with disorders of intellectual development as a relevant clinical feature
Pathway-based classification of diseases > Cellular processes > nt06549  Cadherin signaling

[Cross-references]
ICD-11: LD90.Y
OMIM: 618494

[References]
Palmer EE et al. De Novo Variants Disrupting the HX Repeat Motif of ATN1 Cause a Recognizable Non-Progressive Neurocognitive Syndrome. Am J Hum Genet 104:542-552 (2019) doi:10.1016/j.ajhg.2019.01.013
